MNXR204596: reaction in the MetaNetX namespace

Reaction: Digoxin 16-Glucuronide (MNXM1560590) [side 1] + H(+) (MNXM1) [side 1] + ADP (MNXM40333) [side 1] + phosphate (MNXM9) [side 1] = Digoxin 16-Glucuronide (MNXM1560590) [side 2] + ATP (MNXM3) [side 1] + H2O (WATER) [side 1]
Mass and charge balanced. Transport between compartments.

The same reaction in each source database:
- VMH DIGOXIN_GLCabc: Water [cytosol] + ATP [cytosol] + Digoxin 16-Glucuronide [extracellular] => h [cytosol] + ADP [cytosol] + hydrogenphosphate [cytosol] + Digoxin 16-Glucuronide [cytosol]
